The regulatory network of genes involved in flower development and the flowering time pathway
An expression quantitative trait loci-guided co-expression analysis for constructing regulatory network using a rice recombinant inbred line population. Jia Wang, et al. J Exp Bot. 2014 Mar;65(4):1069-1079. PMC3935569, F3

The regulatory network of genes involved in flower development and the flowering time pathway. Genes in yellow are putative regulators, while other genes connected to them in black are the candidate targets. Arrows indicate positive regulation and bars indicate negative regulation.

Candidate Homo sapiens genes, from OCR of the figure and alias matching: EHD1
